EC 2.7.8.B15: teichoic acid ribitol-phosphate 1,5-ribitylphospho polymerase (BRENDA)

Protein:
- Lactiplantibacillus plantarum [Tomita 2013]

Natural substrates and products:
- n CDP-ribitol + 5-O-[1-D-ribitylphospho-(2R)-1-glycerophospho]-N-acetyl-beta-D-mannosaminyl-(1->4)-N-acetyl-alpha-D-glucosaminyl-diphospho-ditrans,octacis-undecaprenol -> n CMP + 5-O-[(1-D-ribitylphospho)n-(1-D-ribitylphospho)-(2R)-1-glycerophospho]-N-acetyl-beta-D-mannosaminyl-(1->4)-N-acetyl-alpha-D-glucosaminyl-diphospho-ditrans,octacis-undecaprenol; Lactiplantibacillus plantarum [Tomita 2013]

Function:
- physiological function (A tagF1-tagF2 deletion mutant of Lactobacillus plantarum lacks poly(glycerol phosphate) polymerase activity required for glycerol-type wall teichoic acid biosynthesis. The mutant activates alternative genetic locus, tarIJKL, encoding the enzymes for nucleotide activation and incorporation of ribitol in the wall teichoic acid backbone polymer. The structure is1,5-linked poly(ribitol phosphate) which is substituted at the C-2 hydroxyl group of the ribitol residue with alpha-D-glucosyl at a frequency of 28%); Lactiplantibacillus plantarum [Tomita 2013]

References:
[Tomita 2013] Tomita, S.; de Waard, P.; Bakx, E.J.; Schols, H.A.; Kleerebezem, M.; Bron, P.A. The structure of an alternative wall teichoic acid produced by a Lactobacillus plantarum WCFS1 mutant contains a 1,5-linked poly(ribitol phosphate) backbone with 2-alpha-D-glucosyl substitutions (2013), Carbohydr. Res., 370, 67-71.